# GD1c-NeuGc-NeuGc
KEGG glycan G01820
Also called: (Gal)2 (GalNAc)1 (Glc)1 (Neu5Gc)2 (Cer)1

Properties:
* Mass: 1304.1 (Cer)
* Composition: (Gal)2 (GalNAc)1 (Glc)1 (Neu5Gc)2 (Cer)1

Cross-references:
* CCSD
* GlyTouCan: G31713XX
* JCGGDB: JCGG-STR031308
* GlycoEpitope: EP0307

References:
* Nakamura K et al. IV3 alpha (NeuGc alpha 2-8NeuGc)-Gg4Cer is restricted to CD4+ T cells producing interleukin-2 and a small population of mature thymocytes in mice. J Biol Chem 270:3876-81 (1995) PMID:7533156
